Pathway: L-leucine biosynthesis
Organism: Yersinia pestis bv. Antiqua (strain Nepal516)

Class: Amino-acid biosynthesis

Sub-pathway: L-leucine from 3-methyl-2-oxobutanoate
Step 1 of 4: 2-isopropylmalate synthase, gene leuA (YPN_0403), UniProt Q1CMP5, EC 2.3.3.13
  3-methyl-2-oxobutanoate + acetyl-CoA + H2O = (2S)-2-isopropylmalate + CoA + H(+) [RHEA:21524]
  Cofactors: Mn(2+)
  Location: Cytoplasm
  Function: Catalyzes the condensation of the acetyl group of acetyl-CoA with 3-methyl-2-oxobutanoate (2-ketoisovalerate) to form 3-carboxy-3-hydroxy-4-methylpentanoate (2-isopropylmalate).
  Evidence for the pathway: by sequence model
Step 2 of 4: 3-isopropylmalate dehydratase large subunit, gene leuC (YPN_0401), UniProt Q1CMP7, EC 4.2.1.33
  (2R,3S)-3-isopropylmalate = (2S)-2-isopropylmalate [RHEA:32287]
  Cofactors: [4Fe-4S] cluster
  Evidence for the pathway: by sequence model
Step 2 of 4: 3-isopropylmalate dehydratase small subunit, gene leuD (YPN_0400), UniProt Q1CMP8, EC 4.2.1.33
  (2R,3S)-3-isopropylmalate = (2S)-2-isopropylmalate [RHEA:32287]
  Evidence for the pathway: by sequence model
